Drug: Panax rhizome (JP18)
KEGG drug D06760
Also called: Powdered panax rhizome (JP18)

## Properties
  Source: Panax japonicus
  Component: Chikusetsusaponin III, Chikusetsusaponin IV, Chikusetsusaponin V, Chikusetsusaponin Ia, Chikusetsusaponin Ib

## Efficacy
  Analeptic, Expectorant, Stomachic

## Classification
  Therapeutic category of drugs in Japan > 5  Crude drugs and Chinese medicine formulations > 51  Crude drugs > 510  Crude drugs > 5100  Crude drugs
  Classification of Japanese OTC drugs > Agents for digestive organs > 11 Stomachics
  Risk category of Japanese OTC drugs > Third-class OTC drugs > Crude drugs > Panax rhizome
  Traditional Chinese Medicine in Japan > Crude drugs > Drugs for Qi > Drugs for replenishing Qi
  Traditional Chinese Medicine in Japan > Crude drugs > Drugs for dampness > Cough suppressants and expectorants
  Crude drugs > Dicot plants: asterids > Araliaceae (ginseng family)
  Drugs listed in the Japanese Pharmacopoeia > Crude drugs

## Comment
  Araliaceae (ginseng family) Panax rhizome
  Major component: Chikusetsusaponin
  Therapeutic category: 5100
  Product: D06760<JP>

## Cross-references
  PubChem: 47208411
